A lipid-related gene of Mus musculus (LIPID MAPS Proteome Database).

EC Number: 2.3.1.22
Biophysicochemical Properties: pH dependence: Optimum pH is 7.0. {ECO:0000269 PubMed:12730219};
Catalytic Activity: Acyl-CoA + 2-acylglycerol = CoA + diacylglycerol.
Enzyme Regulation: Inhibited by oleic acid and sphingosine, while it is stimulated by phosphatidylcholine, phosphatidylserine and phosphatidic acid. {ECO:0000269 PubMed:12730219}.
Function: Catalyzes the formation of diacylglycerol from 2- monoacylglycerol and fatty acyl-CoA. Has a preference toward monoacylglycerols containing unsaturated fatty acids in an order of C18:3 > C18:2 > C18:1 > C18:0. Plays a central role in absorption of dietary fat in the small intestine by catalyzing the resynthesis of triacylglycerol in enterocytes. May play a role in diet-induced obesity. {ECO:0000269 PubMed:12576479, ECO:0000269 PubMed:12730219, ECO:0000269 PubMed:14966132}.
Induction: Up-regulated in mice fed a high fat diet, implicating a role in diet-induced obesity (at protein level). {ECO:0000269 PubMed:14966132}.
Pathway: Glycerolipid metabolism; triacylglycerol biosynthesis.
Similarity: Belongs to the diacylglycerol acyltransferase family. {ECO:0000305}.
Subcellular Location: Endoplasmic reticulum membrane {ECO:0000269 PubMed:14966132}; Multi-pass membrane protein {ECO:0000269 PubMed:14966132}.
Tissue Specificity: Mainly expressed in small intestine. Detected in the small intestine in a proximal-to-distal gradient that correlated with fat absorption pattern. Present not only in the villi, but also in the crypt regions of the small intestine, which suggests that expression occurs prior to the maturation of enterocytes. Not detectable in other sections of the digestive tract, including stomach, cecum, colon and rectum, or other tissues such as kidney, liver and adipocytes (at protein level). Also detected in kidney, adipose and stomach. Expressed at very low level in liver, skeletal muscle and spleen. Not expressed in brain, heart, lung, skin, testis and thymus. {ECO:0000269 PubMed:12576479, ECO:0000269 PubMed:12621063, ECO:0000269 PubMed:14966132}.
KEGG pathways: Fat digestion and absorption
GO function: 2-acylglycerol O-acyltransferase activity (IDA); acetyltransferase activity (IDA)
GO process: diacylglycerol biosynthetic process (IDA); glycerol metabolic process (IEA); intestinal absorption (IDA); lipid metabolic process (IDA); monoacylglycerol metabolic process (ISA); triglyceride biosynthetic process (IDA)
GO component: endoplasmic reticulum (ISA); integral component of membrane (IEA)
Domains: Diacylglycerol acyltransferase

The entry described above is Mogat2, monoacylglycerol O-acyltransferase 2 (Mus musculus).